Candidate Homo sapiens genes, from OCR of the figure and alias matching: SCEL, NTS, CXCR1, FLVCR2, CCT2, CCT3, CCT4, CCT5, CCT6A, CCT6B, CCT7, CCT8, TCP1, GNAS, GNAL, LITAF

Caption: The accuracy of end joining. (A) The fidelity of C-NHEJ on fully (left panel) or incompletely (right panel) complementary ends. Here, examples are given with ends generated by the meganuclease I-SceI. The cleavage sites are not palindromic therefore 2 I-SceI cleavage sites in the same orientations yield fully complementary ends (left panel), whereas 2 I-SceI cleavage sites in inverted orientation yield incompletely complementary overhangs (right panel). A-EJ leads to deletions with both types of DNA ends. C-NHEJ is mainly error-free on fully complementary ends and uses 3 classes of imperfect annealing (3 out of the 4 3′ protruding nucleotides generated by I-SceI cleavage) with non-fully complementary ends. Thus, C-NHEJ is conservative but adaptable for incompletely complementary ends. (B) The actual accuracy of end joining. A-EJ is highly mutagenic in all situations but it is blocked by C-NHEJ, which can act on imperfectly complementary ends. In situations producing non-ligatable ends, such as hairpins in V(D)J recombination or IR-induced multiple damages at DSBs, a preliminary processing step is required prior to end joining. Note that in these cases, diversity or mutagenesis is generated by the processing step rather than the end-joining machinery. (C) Chromothripsis. The religation of shattered chromosomes in small pieces (colored squares) leads to a combination of rearranged chromosomes in addition to amplification and loss of the small pieces. (D) A model for chromothripsis arising through MMBIR (microhomology-mediated break induced replication). Resection of the DNA double-strand end generates a 3′ overhang, which can anneal another DNA molecule (in red) through the use of microhomologies (blue squares), thus priming DNA synthesis (dotted arrow). This mechanism can lead to more complex rearrangements if it is coupled to multiple cycles of disassembly and template switches of the replication forks (right panel), still using microhomologies.
Paper: Role of the double-strand break repair pathway in the maintenance of genomic stability. Tangui Le Guen, et al. Mol Cell Oncol. 2015 Jan-Mar;2(1):e968020. PMC4905226, F4
Pathway figure: The accuracy of end joining
